Organism: Homo sapiens
EC: 1.14.14.-, 4.2.1.152, 5.3.99.5
Location: Peripheral membrane protein; Peripheral membrane protein; Endoplasmic reticulum membrane; Microsome membrane
General function: Involved in monooxygenase activity
Specific function: Has a potential importance for extrahepatic xenobiotic metabolism.
Domains: p450 (PF00067)

## Reactions
RH+reduced flavoprotein + Oxygen = ROH+oxidized flavoprotein + Water (experimental data)

## Pathways
Metabolism of xenobiotics by cytochrome P450 (map00980)

## Associated metabolites
Heme; Androstenedione; Formic acid; Estrone; Estradiol; NADP; NADPH; Testosterone; Linoleic acid; Arachidonic acid; Parathion; Oxygen; Formaldehyde; Caffeine; all-trans-Retinoic acid; Paraxanthine; Valproic acid; Water; 5,6-Epoxy-8,11,14-eicosatrienoic acid; 8,9-Epoxyeicosatrienoic acid; Testosterone sulfate; Hydrogen sulfide; 19-Hydroxyandrost-4-ene-3,17-dione; 7a-Hydroxytestosterone; 19-Oxotestosterone; 6-Hydroxymelatonin; 15(S)-HPETE; 14,15-Epoxy-5,8,11-eicosatrienoic acid; 11,12-Epoxyeicosatrienoic acid; 16(R)-HETE; 11,12,15-THETA; 11H-14,15-EETA; 11,14,15-THETA; 9,10-Epoxyoctadecenoic acid; 12,13-EpOME; Codeine; Citalopram; 15H-11,12-EETA; 19-Oxoandrost-4-ene-3,17-dione; 19-Hydroxytestosterone; 19(S)-HETE

## Gene Ontology
Biological process: xenobiotic metabolic process; small molecule metabolic process
Cellular component: endoplasmic reticulum membrane
Function: heme binding; cation binding; metal ion binding; binding; catalytic activity; ion binding; transition metal ion binding; oxidoreductase activity; electron carrier activity; iron ion binding; oxidoreductase activity, acting on paired donors, with incorporation or reduction of molecular oxygen, reduced flavin or flavoprotein as one donor, and incorporation of one atom of oxygen; monooxygenase activity
Molecular function: aromatase activity; heme binding; monooxygenase activity; iron ion binding; electron carrier activity
Process: oxidation reduction; metabolic process

## References
PMID 14702039, PMID 15489334, PMID 12975309, PMID 11181079

Protein: Cytochrome P450 2S1 (gene CYP2S1, UniProt Q96SQ9, HMDBP01563, locus 19q13.1); also called CYPIIS1